MNXR191576: reaction in the MetaNetX namespace

Reaction: myo-inositol + pyrroloquinoline quinone = H(+) + pyrroloquinoline quinol + scyllo-inosine
Mass and charge balanced.
Compounds:
- myo-inositol (MNXM1105941; chebi:17268), C6H12O6, charge 0, SMILES O[C@H]1[C@H](O)[C@@H](O)[C@H](O)[C@@H](O)[C@H]1O
- pyrroloquinoline quinone (MNXM601; chebi:58442), C14H3N2O8, charge -3, SMILES O=C([O-])C1=CC2=C(N1)C1=C(N=C(C(=O)[O-])C=C1C(=O)[O-])C(=O)C2=O
- H(+) (MNXM1; mnx:PROTON), H, charge 1, SMILES [H+]
- pyrroloquinoline quinol (MNXM765; chebi:77660), C14H4N2O8, charge -4, SMILES O=C([O-])C1=CC2=C(O)C([O-])=C3N=C(C(=O)[O-])C=C(C(=O)[O-])C3=C2N1
- scyllo-inosine (MNXM90317; chebi:50920), C6H10O6, charge 0, SMILES O=C1[C@H](O)[C@H](O)[C@@H](O)[C@H](O)[C@H]1O

The same reaction in each source database:
- ModelSEED rxn46573: Pyrroloquinoline-quinone + L-Inositol = PQQH2 + 1-Keto-D-chiro-inositol
